Text mining of the figure suggests these Homo sapiens genes: EGF, STRA6, DHRS3

Caption: Comparing feedback mechanisms in morphogen signaling. (A) A cell responding to a typical polypeptide morphogen (purple ovals). Green dashed arrows point to extracellular inhibitory factors induced by the signal. Red lines denote intracellular mechanisms of repression. (B) An RA-producing cell showing the biosynthetic pathway for RA. Retinyl esters and beta-carotene are important stores of RA precursor. Green dashed arrows point to components of the pathway induced by RA signaling. Red lines denote repression of adhs and aldh1as by RA. (C) Polypeptide morphogens typically induce their own receptors, which are subsequently degraded through receptor-mediated endocytosis. (D) An RA-responding cell showing signaling and catabolism. RA (red circles) enters cells and binds Crabps (blue crescents), which transport it either to RARs (blue and green ovals) in the nucleus (orange) for signaling or to Cyp26s (black hexagons) for degradation. Adhs, alcohol dehydrogenases; aldh1as, aldehyde dehydrogenase 1as.
Paper: Dynamics and precision in retinoic acid morphogen gradients. Thomas F. Schilling, et al. Curr Opin Genet Dev. ;22(6):562-569. PMC3790664, Figure 1
Pathway figure: Comparing feedback mechanisms in morphogen signaling
